dsc2l (ZFIN:ZDB-GENE-031116-55)
Organism: Danio rerio
Type: Gene Ontology causal activity model

Annotated activities:
- dsc2l acts causally upstream of or within desmosome assembly [PMID 22235774]
- dsc2l acts causally upstream of or within heart development [PMID 17186466]
- dsc2l acts causally upstream of or within epiboly involved in gastrulation with mouth forming second [PMID 22235774]
- dsc2l acts causally upstream of or within convergent extension involved in gastrulation [PMID 22235774]